CASR: pathway-derived functional interactions
Reactome functional interaction network. Organism: Homo sapiens.

CASR acts on [activation] FYN.
CASR is acted on by [catalysis, shared input] CYSLTR1, CYSLTR2.
CASR is functionally linked, without direction, to [same complex, shared input] GNA11, GNA14, GNA15, GNAI1, GNAI2, GNAI3, GNAQ, GNAT3, GNB1, GNG2.
CASR is inhibited by (-) [inhibition] GPSM1, GPSM3.